Relations of Homo sapiens SRD5A2 in HumanCyc, through Pathway Commons
The pairs below are inferred automatically from reactions and complexes. Any citations are for those, not for the pair itself.

SRD5A2 catalyses a step that follows the step catalysed by AKR1D1; HSD11B1 [PMID 23685396, 23856005]; HSD11B2 [PMID 23685396, 23856005]; HSD17B2 [PMID 2339109, 8099587, 11940569, 23856005]; HSD3B1 [PMID 1401999, 1673569, 1920284, 2066113, 2082186, 2139411 and 6 more]; HSD3B2 [PMID 1363812, 1741954, 1944309, 2770297, 12205101, 12832414 and 1 more].
SRD5A2 catalyses a step that precedes the step catalysed by DHRS9 [PMID 11294878]; HSD11B2 [PMID 23856005]; HSD17B2 [PMID 11940569]; HSD17B3 [PMID 23856005]; RDH16 [PMID 9677409].
SRD5A2 controls consumption of 11-oxotestosterone [PMID 23856005]; 11beta-hydroxyandrost-4-ene-3,17-dione [PMID 23856005]; 11beta-hydroxytestosterone [PMID 23856005]; 3-oxo-Delta(4) steroid; adrenosterone [PMID 23856005]; cholest-4-en-3-one; cortisone.
SRD5A2 controls production of 3-oxo-5alpha-steroid; 4,5alpha-dihydrocortisone; 5alpha-cholestan-3-one.